Pathway: glycolysis
Organism: Winmispira thermophila (strain ATCC 49972 / DSM 6192 / RI 19.B1) (Spirochaeta thermophila)

Class: Carbohydrate degradation

Sub-pathway: D-glyceraldehyde 3-phosphate and glycerone phosphate from D-glucose
Step 3 of 4: ATP-dependent 6-phosphofructokinase, gene pfkA (STHERM_c00290), UniProt E0RTD9, EC 2.7.1.11
  beta-D-fructose 6-phosphate + ATP = beta-D-fructose 1,6-bisphosphate + ADP + H(+) [RHEA:16109]
  Cofactors: Mg(2+)
  Location: Cytoplasm
  Evidence for the pathway: by sequence model
Step 3 of 4: Pyrophosphate--fructose 6-phosphate 1-phosphotransferase, gene pfp (STHERM_c17480), UniProt Q9EZ02, EC 2.7.1.90
  beta-D-fructose 6-phosphate + diphosphate = beta-D-fructose 1,6-bisphosphate + phosphate + H(+) [RHEA:13613] PMID:10591850
  Cofactors: Mg(2+)
  Regulation: Non-allosteric.
  Location: Cytoplasm
  Function: Catalyzes the phosphorylation of D-fructose 6-phosphate, the first committing step of glycolysis. Uses inorganic phosphate (PPi) as phosphoryl donor instead of ATP like common ATP-dependent phosphofructokinases (ATP-PFKs), which renders the reaction reversible, and can thus function both in glycolysis and gluconeogenesis. Consistently, PPi-PFK can replace the enzymes of both the forward (ATP-PFK) and reverse (fructose-bisphosphatase (FBPase)) reactions.
  Evidence for the pathway: by sequence model
